Type: synthetic organic

Targets:
1. GluN2A [GRIN2A] (antagonist, selective; human)
2. GluN2B [GRIN2B] (antagonist, selective; human)
3. GluN2C [GRIN2C] (antagonist, selective; human)
4. GluN2D [GRIN2D] (antagonist, selective; human)

Ligand: LY233053